lipase
KEGG ortholog K19771
Symbol: LIPL4

Pathways
  Longevity regulating pathway - worm (map04212)

Genes in model organisms
  Caenorhabditis elegans (nematode): lipl-4

References
  Lapierre LR et al. Autophagy and lipid metabolism coordinately modulate life span in germline-less C. elegans. Curr Biol 21:1507-14 (2011) PMID:21906946
